Pathway figure: Autophagy, Ca2+ and cancer
Paper: Various Aspects of Calcium Signaling in the Regulation of Apoptosis, Autophagy, Cell Proliferation, and Cancer. Simone Patergnani, et al. Int J Mol Sci. 2020 Nov;21(21):8323. PMC7664196, F3
Text mining of the figure suggests these Homo sapiens genes: ORAI1, STIM1, MTOR, ATG13, BECN1, ATG14, ATG16L1

Caption: Autophagy, Ca2+ and cancer. Autophagy is a key process necessary for the maintenance of the correct cell homeostasis. The unc-51 like autophagy activating kinase 1-2/autophagy-related 13/200-kDa focal adhesion kinase family-interacting protein (ULK/ATG13/FIP200) complex together with other proteins, such as coiled-coil, moesin-like BCL2 interacting protein (BECN1), controls the formation and elongation of autophagosome vesicles. The activity of BECN1 is also regulated by the portion of B-cell lymphoma-2 (BCL-2) pool that is localized in the endoplasmic reticulum (ER). A series of autophagy-related genes (ATG) is essential to the growth and closure of the autophagosome. Additionally, Ca2+ signal intervenes to modulate the autophagic machinery. A correct Ca2+ transfer between the ER and mitochondria permits optimal mitochondrial Ca2+ uptake and consequent ATP production. This signal downregulates the activation of the energy sensor of ATP/AMP ratio, 5′ adenosine monophosphate-activated protein kinase (AMPK), which is the most investigated positive regulator of autophagic induction mechanism, AMPK-ULK1-mammalian target of rapamycin (mTOR). When Ca2+ transfer from the ER to mitochondria and/or Ca2+ is imported into mitochondria is compromised, AMPK is activated, and survival autophagy is induced. For example, tumors characterized by loss of the tumor suppressor promyelocytic leukemia protein (PML) have enhanced autophagy levels and attenuated Ca2+ dynamics. In renal carcinoma, miR-501 decreases the activity of mitochondrial Ca2+ uniporter (MCU) channel, provoking a reduction in ATP production and recruitment of AMPK-ULK-mTOR pathway. In contrast, it has been observed that reduced Ca2+ dynamics may also activate autophagic cell death. Cancers have increased voltage-gated Ca2+ channels (VGCC): their inhibition reduces Ca2+ entry and activates autophagy to reduce cell proliferation. A decrease in ORAI1 delays cytoplasmic Ca2+ clearance and activates autophagy. Diverse Ca2+ mobilizing agents increase in intracellular Ca2+ levels and activate pro-survival autophagy by activating Ca2+/calmodulin-dependent protein kinases 2 (CAMKII). Created with BioRender.com.
